Srpx (MGI:MGI:1858306)
GO-CAM causal activity model. Organism: Mus musculus.

Annotated activities:
- Srpx acts causally upstream of or within response to endoplasmic reticulum stress [PMID 17088259]
- Srpx acts causally upstream of or within autophagy [PMID 19368996]
- Srpx acts causally upstream of or within negative regulation of cell proliferation involved in contact inhibition [PMID 12049817]
- Srpx acts causally upstream of or within phagolysosome assembly [PMID 19368996]
- Srpx acts causally upstream of or within positive regulation of extrinsic apoptotic signaling pathway in absence of ligand [PMID 17088259]
- Srpx has protein binding; input Rab7 [PMID 19368996]
- Srpx has protein binding; input Rab17 [PMID 19368996]
- Srpx has protein binding; input Rab21 [PMID 19368996]
- Srpx has protein binding; input Rab24 [PMID 19368996]
Other statements:
- Srpx (located in autophagosome) [PMID 19368996]
- Srpx (located in endoplasmic reticulum) [PMID 19368996]